Possible Homo sapiens genes, matched automatically to the figure's text: JAK1, JAK2, STAT3, FOXP3, RAB4A, VLDLR, LDLR, CD36, CD44, G6PD, PBK

Caption: Schematic diagram of metabolic pathways controlling activation and lineage specification in the immune system. Depicted surface receptors and intracellular transducers exemplify those that operate in T cells, regulate or are regulated by metabolic pathways, and exhibit genetic linkage with systemic lupus erythematosus (SLE) and other autoimmune diseases. Characteristics of mitochondrial dysfunction include blocked electron transport chain (ETC) activity, elevated mitochondrial transmembrane potential (ΔΨm) or mitochondrial hyperpolarization, and diminished mitophagy, which contribute to accumulation of oxidative stress–generating mitochondria and depletion of ATP and glutathione (GSH). Reactive oxygen species (ROS) are generated by electron (E) transfer to O2 at complex I. These metabolic changes underlie the activation of mechanistic target of rapamycin complex 1 (mTORC1), which promotes glycolysis in CD4+ T cells, further enhancing the accumulation of mitochondria in necrosis‐prone, proinflammatory double‐negative (DN) T cells and depleting Treg cells. Thus, key metabolic features of T cell dysfunction in SLE are balancing of energy production between the mitochondrial ETC and glycolysis, and securing of amino acids during starvation through autophagy of proteins and organelles while mitochondria are selectively retained. The direction of signaling is indicated by arrows (red = increase, blue = decrease). Drugs that affect metabolism are shown in green. IL‐6 = interleukin‐6; NAC = N‐acetyl‐cysteine; Drp1 = dynamin‐related protein 1; HCQ = hydroxychloroquine; TCA = tricarboxylic acid; 2DG = 2‐deoxyglucose; Acetyl‐CoA = acetyl‐coenzyme A; VLDLR = very low‐density lipoprotein receptor; MMF = mycophenolate mofetil; LDLR = low‐density lipoprotein receptor; G6P = glucose‐6‐phosphate; PPP = pentose phosphate pathway; G6PD = glucose‐6‐phosphate dehydrogenase; 6PGL = 6‐phosphogluconolactonase; GSSG = oxidized glutathione; TAL = transaldolase; 6PG = 6‐phosphogluconate; 6PGD = 6‐phosphogluconate dehydrogenase; AMPK = AMP‐dependent protein kinase; PI3K = phosphatidylinositol 3‐kinase; R5P = ribose‐5‐phosphate; PD‐1 = programmed death 1; Tfh = follicular helper T cells.
Paper: Review: Metabolic Control of Immune System Activation in Rheumatic Diseases. Andras Perl. Arthritis Rheumatol. 2017 Dec;69(12):2259-2270. PMC5711528, F1
Pathway figure: Metabolic pathways controlling activation and lineage specification in the immune system
